Organisms with evidence: Escherichia coli str. K-12 substr. MG1655, Escherichia coli K-12
Source: MetaCyc

Reactions in order:
1. a ubiquinone [out] + sn-glycerol 3-phosphate => an ubiquinol [out] + glycerone phosphate (EC 1.1.5.3)
   enzyme: aerobic glycerol 3-phosphate dehydrogenase [Escherichia coli], encoded by glpD (b3426); cofactors: FAD; inhibited by D-glyceraldehyde 3-phosphate (competitive), 3-phospho-D-glycerate (competitive), 2-phospho-D-glycerate (competitive), glycerone phosphate (competitive), phosphoenolpyruvate (competitive), 2-phosphoglycolate (competitive); located in cytosol, inner membrane (sensu Gram-negative Bacteria)
2. oxygen + 5 H+ + 2 ubiquinol => 2 H2O + 2 ubiquinone + 5 H+ [out] (EC 7.1.1.3)
   enzyme: ubiquinol oxidase (H+-transporting) [Escherichia coli], encoded by cyoD (b0429) + cyoA (b0432) + cyoB (b0431) + cyoC (b0430); cofactors: heme o, Cu2+, protoheme; activated by a phospholipid; inhibited by nitric oxide, 2-n-heptyl-4-hydroxyquinoline-N-oxide, N,N-Dimethylformamide (noncompetitive), Co2+, N,N-dimethylacetamide (noncompetitive), Cd2+, piericidin A, Zn2+, azide, formamide (noncompetitive), hydroxylamine, potassium cyanide, hydrogen sulfide

Genes (5): glpD, cyoD, cyoA, cyoB, cyoC

The pathway described above is: glycerol-3-phosphate to cytochrome bo oxidase electron transfer

Identifier: PWY0-1561
Pathway class: Aerobic Respiration; Electron Transfer Chains
Expected taxonomic range: Bacteria; Archaea
